MNXR112697: R09262

Reaction: 7,9,12-Octaketide intermediate 1 + NADPH = 7,9,12-Octaketide intermediate 2 + NADP(+)
Not balanced or not checked.
Compounds:
- 7,9,12-Octaketide intermediate 1 (MNXM10409; chebi:81673), C16H17O8S*, charge 0, SMILES [*]SC(=O)CC(=O)CC(=O)CC1(O)CC(=O)CC(=O)C1C(=O)CC(C)=O
- NADPH (MNXM738702; chebi:57783), C21H26N7O17P3, charge -4, SMILES NC(=O)C1=CN([C@@H]2O[C@H](COP(=O)([O-])OP(=O)([O-])OC[C@H]3O[C@@H](N4C=NC5=C4N=CN=C5N)[C@H](OP(=O)([O-])[O-])[C@@H]3O)[C@@H](O)[C@H]2O)C=CC1
- 7,9,12-Octaketide intermediate 2 (MNXM10410; chebi:81674), C16H19O8S*, charge 0, SMILES [*]SC(=O)CC(=O)CC(=O)CC1(O)CC(O)CC(=O)C1C(=O)CC(C)=O
- NADP(+) (MNXM5; chebi:58349), C21H25N7O17P3, charge -3, SMILES NC(=O)C1=CC=C[N+]([C@@H]2O[C@H](COP(=O)([O-])OP(=O)([O-])OC[C@H]3O[C@@H](N4C=NC5=C4N=CN=C5N)[C@H](OP(=O)([O-])[O-])[C@@H]3O)[C@@H](O)[C@H]2O)=C1
EC numbers: 1.1.1.-

The same reaction in each source database:
- KEGG R09262: 7,9,12-Octaketide intermediate 1 + NADPH + H+ <=> 7,9,12-Octaketide intermediate 2 + NADP+
- ModelSEED rxn16122 (R09262): NADPH + H+ + 7,9,12-Octaketide intermediate 1 = NADP + 7,9,12-Octaketide intermediate 2
